Organism: Lactobacillus salivarius subsp. salivarius UCC118
Source: RegPrecise 3
Regulator type: Transcription factor
Regulation mode: repressor
Size: 1 genes in 1 operons
Method: comparative genomics reconstruction; positions are relative to the first gene's start codon

Regulated operons:
Operon bioY
  Site: ATTGTTAAC-(16)-GTTAACAAT at -91 (score 8.2)
  bioY (LSL_0074): Substrate-specific component BioY of biotin ECF transporter

Regulon: BirA regulon
Biological process: Biotin biosynthesis
Effector: Biotin
Regulator family: BirA
Regulator locus tag: LSL_0325
Regulog: BirA - Lactobacillaceae
